Therapeutic targets in the autophagy pathway for neurodegenerative diseases
The dual role of glycogen synthase kinase-3 beta (GSK3β) in neurodegenerative pathologies: interplay between autophagy and disease progression. Hassan H. Alhassan, et al. Front Pharmacol. 2025;16(NA). PMC12580362, F4

Therapeutic targets in the autophagy pathway for neurodegenerative diseases. Resveratrol analogs activate AMPK, promoting autophagy by shifting the balance from AKT inhibition. Lithium inhibits GSK3β, preventing tau phosphorylation and enhancing CREB signaling, which boosts autophagy. Rapamycin and analogs inhibit mTOR, allowing autophagosome formation. Valproate activates an mTOR-independent autophagy pathway by reducing inositol levels. The Beclin 1-PI3K complex supports autophagosome formation, and its inhibition worsens disease conditions. Autophagosomes clear toxic proteins, and fusion with lysosomes enables degradation by cathepsins. Cystatin B deletion improves autophagy, while mutant huntingtin and PSEN1 mutations impair lysosomal function, reducing protein degradation. Key proteins include APP, IGF1, TSC1, and V-ATPase

Text mining of the figure suggests these Homo sapiens genes: IGF1, TSC1, MTOR, APP, HTT
